Pathway: alpha-ribazole biosynthesis
Organism: Shewanella halifaxensis (strain HAW-EB4)

Class: Nucleoside biosynthesis

Sub-pathway: alpha-ribazole from 5,6-dimethylbenzimidazole
Step 1 of 2: Nicotinate-nucleotide--dimethylbenzimidazole phosphoribosyltransferase, gene cobT (Shal_3458), UniProt B0TT63, EC 2.4.2.21
  5,6-dimethylbenzimidazole + nicotinate beta-D-ribonucleotide = alpha-ribazole 5'-phosphate + nicotinate + H(+) [RHEA:11196]
  Function: Catalyzes the synthesis of alpha-ribazole-5'-phosphate from nicotinate mononucleotide (NAMN) and 5,6-dimethylbenzimidazole (DMB).
  Evidence for the pathway: by sequence model
